# PCAF histone acetylase complex
Organism: Mus musculus
Complex Portal accession: CPX-1024
Also called: p300/cbp associated factor complex

A histone acetyl transferase complex that plays a role in regulation of transcription of a specific group of genes by increasing the decompaction of chromatin to facilitate the access of transcription factors to promoter regions. It preferentially acetylates a single residue of Histone H3 (Lys-14) and is only able to weakly acetylate a single residue of Histone H4 (Lys-8) within nucleosomal substrates. The complex may also acetylate non-histone proteins, such as transcription factors. .

Properties: Molecular weight 2MDa

Gene Ontology: SAGA complex (GO:0000124); regulation of transcription, DNA-templated (GO:0006355); nucleosome binding (GO:0031491); histone acetyltransferase activity (GO:0004402)

Components:
- Supt3 (UniProt B0QZW4)
- Trrap (Transformation/transcription domain-associated protein, UniProt Q80YV3)
- Tada2a (Transcriptional adapter 2-alpha, UniProt Q8CHV6)
- Taf10 (Transcription initiation factor TFIID subunit 10, UniProt Q8K0H5)
- Tada3 (Transcriptional adapter 3, UniProt Q8R0L9)
- Taf6l (TAF6-like RNA polymerase II p300/CBP-associated factor-associated factor 65 kDa subunit 6L, UniProt Q8R2K4)
- Taf12 (Transcription initiation factor TFIID subunit 12, UniProt Q8VE65)
- Taf9 (Transcription initiation factor TFIID subunit 9, UniProt Q8VI33)
- Taf5l (TAF5-like RNA polymerase II p300/CBP-associated factor-associated factor 65 kDa subunit 5L, UniProt Q91WQ5)
- Kat2b (Histone acetyltransferase KAT2B, UniProt Q9JHD1)

EC: 2.3.1.48
Rhea reactions: RHEA:45948
Evidence: biological system reconstruction evidence based on inference from background scientific knowledge used in manual assertion (ECO:0005547)
References: PMID 9674425, PMID 10637607, PMID 9885574, PMID 17694077, PMID 9880483